# CG33303, CG33303 gene product from transcript CG33303-RB (Drosophila melanogaster)

Lipid-related gene in the LIPID MAPS Proteome Database (LMP008891). Gene ID 2768916. UniProt Q76NQ0.

Synonyms: ['CG5364', 'Dmel\CG33303']
Map Location: 31D11-31D11
GO function: dolichyl-diphosphooligosaccharide-protein glycotransferase activity (IEA)
GO process: protein glycosylation (IEA)
GO component: endomembrane system (IDA); endoplasmic reticulum membrane (IEA); integral component of membrane (IEA)
Domains: Ribophorin_I